peptidyl arginine deiminase 1
Class: enzyme
Family: Peptidyl arginine deiminases (PADI)
Genes: human PADI1; mouse Padi1; rat Padi1

Ligands:
- o-F-amidine (inhibitor, irreversible inhibition, selective; pIC50 5.8; human; PMID 21882827)